RbsR2 regulon
Staphylococcus carnosus subsp. carnosus TM300, RegPrecise 3

Biological process: Ribose utilization
Effector: Ribose
Regulator family: LacI
Regulog: RbsR2 - Staphylococcaceae
Regulator type: Transcription factor
Regulation mode: repressor
Size: 3 genes in 1 operons
Method: comparative genomics reconstruction; positions are relative to the first gene's start codon

Regulated operons:
- rbsU-rbsD-rbsK. Site: ATATGAAAGCGTATACATAT at -103 (score 5.4). Genes: rbsU (Sca_2421): Putative ribose uptake protein RbsU, GRP transporter family (TC 2.A.7.5); rbsD (Sca_2420): D-ribose pyranase (D-ribose mutarotase) (EC 5.5.1.n1); rbsK (Sca_2419): Ribokinase (EC 2.7.1.15).
